PurR regulon
Klebsiella pneumoniae subsp. pneumoniae MGH 78578, RegPrecise 3

Biological process: Purine metabolism
Effector: Hypoxanthine; Guanine
Regulator family: LacI
Regulator locus tag: KPN_01996
Regulog: PurR - Enterobacteriales
Regulator type: Transcription factor
Regulation mode: repressor
Size: 39 genes in 27 operons
Method: comparative genomics reconstruction; positions are relative to the first gene's start codon

Regulated operons:
Operon tsx
  Site: ACGCAATCGATTACGC at -156 (score 5.4)
  tsx (KPN_00363): nucleoside-specific channel-forming protein
Operon purH-purD
  Site: GCGCAAACGTTTTCGT at -126 (score 5.8)
  purH (KPN_04388): phosphoribosylaminoimidazolecarboxamide formyltransferase / IMP cyclohydrolase
  purD (KPN_04387): phosphoribosylamine--glycine ligase
Operon cvpA-purF-ubiX
  Site: ACGCAAACGTTTTCTT at -71 (score 5.9)
  cvpA (KPN_02703): membrane protein required for colicin V production
  purF (KPN_02702): amidophosphoribosyltransferase
  ubiX (KPN_02701): 3-octaprenyl-4-hydroxybenzoate decarboxylase
Operon purE-purK
  Site: ACGCAACCGTTTTCCT at -88 (score 5.5)
  purE (KPN_00478): phosphoribosylaminoimidazole carboxylase catalytic subunit
  purK (KPN_00477): phosphoribosylaminoimidazole carboxylase ATPase subunit
Operon purM-purN
  Site: TCGCAAACGTTTGCTT at -74 (score 5.1)
  purM (KPN_02824): phosphoribosylformylglycinamidine cyclo-ligase
  purN (KPN_02825): phosphoribosylglycinamide formyltransferase 1
Operon yhhQ
  Sites: AGGTTAACGTTTGCGC at -147 (score 3.8); ATGCAGCCGTTTTTAA at -93 (score 3.7)
  yhhQ (KPN_03837): conserved inner membrane protein
Operon purA
  Site: AAGCAAACGGTGATTT at -22 (score 4.8)
  purA (KPN_04576): adenylosuccinate synthetase
Operon purT
  Site: ACGCAAACGTTTTCGT at -56 (score 6)
  purT (KPN_02364): phosphoribosylglycinamide formyltransferase 2
Operon purL
  Site: ACGCAAACGGTTTCGT at -91 (score 5.9)
  purL (KPN_02882): phosphoribosylformylglycinamidine synthase
Operon guaB-guaA
  Site: ATGCAATCGGTTACGC at -66 (score 5.2)
  guaB (KPN_02834): inosine-5'-monophosphate dehydrogenase
  guaA (KPN_02833): GMP synthase
Operon prs
  Site: AAGAAAACGTTTTCGC at -400 (score 5)
  prs (KPN_02238): ribose-phosphate pyrophosphokinase
Operon purC
  Site: ACGCAAACGTGTGCGT at -187 (score 5)
  purC (KPN_02810): phosphoribosylaminoimidazole-succinocarboxamidesynthase
Operon carA-carB
  Site: CCGCAAGCGTTTTCTC at -208 (score 5)
  carA (KPN_00040): carbamoyl-phosphate synthase small subunit
  carB (KPN_00041): carbamoyl-phosphate synthase large subunit
Operon serA
  Site: ACGCAAACGTTCATAT at -99 (score 4.5)
  serA (KPN_03348): D-3-phosphoglycerate dehydrogenase
Operon folD-ybcJ
  Site: CAGCAAACGAGGACTG at -88 (score 3.7)
  folD (KPN_00484): 5,10-methylene-tetrahydrofolate dehydrogenase
  ybcJ (KPN_00483): hypothetical protein
Operon pyrD
  Site: AGGTAATCGTTTGCGC at -111 (score 4.4)
  pyrD (KPN_00974): dihydroorotate dehydrogenase
Operon glnB
  Site: AAGCAACCGGTTACGC at -34 (score 5.2)
  glnB (KPN_02878): nitrogen regulatory protein P-II
Operon pyrC
  Site: AGGAAAACGTTTACGC at -77 (score 4.9)
  pyrC (KPN_01074): dihydroorotase
Operon glyA
  Site: AGCCAATCGTTTGCGT at -133 (score 4.5)
  glyA (KPN_02876): serine/glycine hydroxymethyltransferase
Operon purR
  Sites: AGGCAAACGTTTACGT at -59 (score 5.7); GCGCAAACGTTTCCAC at 28 (score 4.6)
  purR (KPN_01996): purine nucleotide synthesis repressor
Operon xanP
  Sites: TGGCAAACGTTTGCTT at -68 (score 4.8); GCGCAACCGGTTGCGC at 30 (score 4.9)
  xanP (KPN_04013): xanthine/uracil permease, NCS2 family
Operon pyrB-pyrI
  Site: AGGCAAACGATTACCT at -227 (score 5.1)
  pyrB (KPN_04657): aspartate carbamoyltransferase catalytic subunit
  pyrI (KPN_04656): aspartate carbamoyltransferase, regulatory subunit
Operon purP
  Sites: AGTTTAACGTTTTCGT at -151 (score 3.7); ACGCAATCGTTGCCGT at -119 (score 4.9)
  purP (KPN_04124): high affinity adenine permease
Operon purB
  Site: ACGCAAACGGTTTCCT at 184 (score 5.5)
  purB (KPN_01139): adenylosuccinate lyase
Operon ydiJ-ydiI
  Site: ACGCAAACGTTTAGTT at -68 (score 5.2)
  ydiJ (KPN_02158): predicted FAD-linked oxidoreductase
  ydiI (KPN_02157): thioesterase superfamily protein
Operon yjcD
  Sites: ACGATAACGTTTGCGC at -316 (score 4.1); AGTTAAACGTTTGCTT at -129 (score 3.9)
  yjcD (KPN_04465): putative xanthine/uracil permease
Operon gcvT-gcvH-gcvP
  Site: AAGAGAACGTTTGCGT at -107 (score 4)
  gcvT (KPN_03341): Glycine cleavage system, aminomethyltransferase (EC 2.1.2.10)
  gcvH (KPN_03340): Glycine cleavage system, aminomethyl moiety carrier protein
  gcvP (KPN_03339): Glycine cleavage system, glycine decarboxylating dehydrogenase (EC 1.4.4.2)
